Complex: SNARE complex (Stx1a,1b,7,13, Rtn1, Vamp2)
Species: Rattus norvegicus
Database: CORUM
Description: SNARE (N-ethylmaleimide-sensitive factor attachment protein receptor) complexes are responsible for membrane fusion in the secretory pathway.RTN1-C does apparently not bind to formed SNARE complexes, it might interfere with their formation.
Functions: vesicle fusion; synaptic vesicle transport; synaptic vesicle exocytosis
Cell line: brain
Purification: coimmunoprecipitation; far western blotting
Reference: PMID 15086514

Subunits (6):
- Stx1a (syntaxin 1A): Syntaxin-1A
- Stx1b (syntaxin 1B): Syntaxin-1B
- Vamp2 (vesicle-associated membrane protein 2): Vesicle-associated membrane protein 2
- Stx12 (syntaxin 12): Syntaxin-12
- Stx7 (syntaxin 7): Syntaxin-7
- Rtn1 (reticulon 1): Reticulon-1
